Kinetic measurements of one enzymatic reaction
Streptomyces hygroscopicus: phosphinothricin acetyltransferase (EC 2.3.1.183), bar (P16426). Source: Characterization of the herbicide-resistance gene bar from Streptomyces hygroscopicus (PMID 16453790).
  forward direction; recombinant; pH 7.5, 22 °C; concentration(Acetyl-CoA) 0.0001 M, Km(Bialaphos) 0.022 M

Reaction: Acetyl-CoA + Bialaphos <-> Coenzyme A + N-Acetyl-bialaphos (SABIO-RK)
MetaNetX Reaction: MNXR172538